Pathway: Steroid hormone biosynthesis
Organism: Felis catus (Cat) (Felis silvestris catus)

Class: Steroid hormone biosynthesis

Member: Steroid 17-alpha-hydroxylase/17,20 lyase, gene CYP17A1, UniProt Q9GMC8, EC 1.14.14.19, 1.14.14.32
  a C21-steroid + reduced [NADPH--hemoprotein reductase] + O2 => a 17alpha-hydroxy-C21-steroid + oxidized [NADPH--hemoprotein reductase] + H2O + H(+) [RHEA:65760]
  progesterone + reduced [NADPH--hemoprotein reductase] + O2 => 17alpha-hydroxyprogesterone + oxidized [NADPH--hemoprotein reductase] + H2O + H(+) [RHEA:46308]
  pregnenolone + reduced [NADPH--hemoprotein reductase] + O2 => 17alpha-hydroxypregnenolone + oxidized [NADPH--hemoprotein reductase] + H2O + H(+) [RHEA:50236]
  17alpha-hydroxyprogesterone + reduced [NADPH--hemoprotein reductase] + O2 => androst-4-ene-3,17-dione + acetate + oxidized [NADPH--hemoprotein reductase] + H2O + 2 H(+) [RHEA:14753]
  17alpha-hydroxyprogesterone + reduced [NADPH--hemoprotein reductase] + O2 => 16alpha,17alpha-dihydroxyprogesterone + oxidized [NADPH--hemoprotein reductase] + H2O + H(+) [RHEA:53216]
  16alpha,17alpha-dihydroxyprogesterone + reduced [NADPH--hemoprotein reductase] + O2 => 6beta,16alpha,17alpha-trihydroxyprogesterone + oxidized [NADPH--hemoprotein reductase] + H2O + H(+) [RHEA:53220]
  17alpha-hydroxypregnenolone + reduced [NADPH--hemoprotein reductase] + O2 => 3beta-hydroxyandrost-5-en-17-one + acetate + oxidized [NADPH--hemoprotein reductase] + H2O + 2 H(+) [RHEA:50244]
  16alpha,17alpha-dihydroxypregnenolone + reduced [NADPH--hemoprotein reductase] + O2 => 3beta,16alpha-dihydroxy-androst-5-en-17-one + acetate + oxidized [NADPH--hemoprotein reductase] + H2O + 2 H(+) [RHEA:53224]
  3beta-hydroxyandrost-5-en-17-one + reduced [NADPH--hemoprotein reductase] + O2 => 3beta,16alpha-dihydroxy-androst-5-en-17-one + oxidized [NADPH--hemoprotein reductase] + H2O + H(+) [RHEA:47220]
  androst-4-ene-3,17-dione + reduced [NADPH--hemoprotein reductase] + O2 => 16alpha-hydroxyandrost-4-ene-3,17-dione + oxidized [NADPH--hemoprotein reductase] + H2O + H(+) [RHEA:53228]
  Cofactors: heme
  Regulation: Regulated predominantly by intracellular cAMP levels. The 17,20-lyase activity is stimulated by cytochrome b5, which acts as an allosteric effector increasing the Vmax of the lyase activity.
  Location: Endoplasmic reticulum membrane. Microsome membrane
  Function: A cytochrome P450 monooxygenase involved in corticoid and androgen biosynthesis. Catalyzes 17-alpha hydroxylation of C21 steroids, which is common for both pathways. A second oxidative step, required only for androgen synthesis, involves an acyl-carbon cleavage. The 17-alpha hydroxy intermediates, as part of adrenal glucocorticoids biosynthesis pathway, are precursors of cortisol. Hydroxylates steroid hormones, pregnenolone and progesterone to form 17-alpha hydroxy metabolites, followed by the cleavage of the C17-C20 bond to form C19 steroids, dehydroepiandrosterone (DHEA) and androstenedione. Has 16-alpha hydroxylase activity. Catalyzes 16-alpha hydroxylation of 17-alpha hydroxy pregnenolone, followed by the cleavage of the C17-C20 bond to form 16-alpha-hydroxy DHEA. Also 16-alpha hydroxylates androgens, relevant for estriol synthesis. Mechanistically, uses molecular oxygen inserting one oxygen atom into a substrate, and reducing the second into a water molecule, with two electrons provided by NADPH via cytochrome P450 reductase (CPR; NADPH-ferrihemoprotein reductase).
  Evidence for the pathway: by similarity
Member: Cytochrome P450 1A1, gene CYP1A1, UniProt Q5KQT7, EC 1.14.14.1, 4.2.1.152
  an alcohol + oxidized [NADPH--hemoprotein reductase] + H2O + H(+) => an organic molecule + reduced [NADPH--hemoprotein reductase] + O2 [RHEA:17149]
  estrone + reduced [NADPH--hemoprotein reductase] + O2 => 2-hydroxyestrone + oxidized [NADPH--hemoprotein reductase] + H2O + H(+) [RHEA:47208]
  estrone + reduced [NADPH--hemoprotein reductase] + O2 => 4-hydroxyestrone + oxidized [NADPH--hemoprotein reductase] + H2O + H(+) [RHEA:47292]
  estrone + reduced [NADPH--hemoprotein reductase] + O2 => 6alpha-hydroxyestrone + oxidized [NADPH--hemoprotein reductase] + H2O + H(+) [RHEA:47308]
  estrone + reduced [NADPH--hemoprotein reductase] + O2 => 15alpha-hydroxyestrone + oxidized [NADPH--hemoprotein reductase] + H2O + H(+) [RHEA:47312]
  estrone + reduced [NADPH--hemoprotein reductase] + O2 => 16alpha-hydroxyestrone + oxidized [NADPH--hemoprotein reductase] + H2O + H(+) [RHEA:47204]
  17beta-estradiol + reduced [NADPH--hemoprotein reductase] + O2 => 2-hydroxy-17beta-estradiol + oxidized [NADPH--hemoprotein reductase] + H2O + H(+) [RHEA:47212]
  17beta-estradiol + reduced [NADPH--hemoprotein reductase] + O2 => 4-hydroxy-17beta-estradiol + oxidized [NADPH--hemoprotein reductase] + H2O + H(+) [RHEA:47280]
  17beta-estradiol + reduced [NADPH--hemoprotein reductase] + O2 => 6alpha-hydroxy-17beta-estradiol + oxidized [NADPH--hemoprotein reductase] + H2O + H(+) [RHEA:47284]
  17beta-estradiol + reduced [NADPH--hemoprotein reductase] + O2 => 7alpha-hydroxy-17beta-estradiol + oxidized [NADPH--hemoprotein reductase] + H2O + H(+) [RHEA:47288]
  17beta-estradiol + reduced [NADPH--hemoprotein reductase] + O2 => 15alpha-hydroxy-17beta-estradiol + oxidized [NADPH--hemoprotein reductase] + H2O + H(+) [RHEA:47276]
  (5Z,8Z,11Z)-eicosatrienoate + reduced [NADPH--hemoprotein reductase] + O2 => 19-hydroxy-(5Z,8Z,11Z)-eicosatrienoate + oxidized [NADPH--hemoprotein reductase] + H2O + H(+) [RHEA:50076]
  (5Z,8Z,11Z,14Z)-eicosatetraenoate + reduced [NADPH--hemoprotein reductase] + O2 => 16-hydroxy-(5Z,8Z,11Z,14Z)-eicosatetraenoate + oxidized [NADPH--hemoprotein reductase] + H2O + H(+) [RHEA:49972]
  (5Z,8Z,11Z,14Z)-eicosatetraenoate + reduced [NADPH--hemoprotein reductase] + O2 => 17-hydroxy-(5Z,8Z,11Z,14Z)-eicosatetraenoate + oxidized [NADPH--hemoprotein reductase] + H2O + H(+) [RHEA:49968]
  (5Z,8Z,11Z,14Z)-eicosatetraenoate + reduced [NADPH--hemoprotein reductase] + O2 => 18-hydroxy-(5Z,8Z,11Z,14Z)-eicosatetraenoate + oxidized [NADPH--hemoprotein reductase] + H2O + H(+) [RHEA:39811]
  (5Z,8Z,11Z,14Z)-eicosatetraenoate + reduced [NADPH--hemoprotein reductase] + O2 => 19-hydroxy-(5Z,8Z,11Z,14Z)-eicosatetraenoate + oxidized [NADPH--hemoprotein reductase] + H2O + H(+) [RHEA:39759]
  (5Z,8Z,11Z,14Z,17Z)-eicosapentaenoate + reduced [NADPH--hemoprotein reductase] + O2 => 19-hydroxy-(5Z,8Z,11Z,14Z,17Z)-eicosapentaenoate + oxidized [NADPH--hemoprotein reductase] + H2O + H(+) [RHEA:39787]
  (5Z,8Z,11Z,14Z)-eicosatetraenoate + reduced [NADPH--hemoprotein reductase] + O2 => (8R,9S)-epoxy-(5Z,11Z,14Z)-eicosatrienoate + oxidized [NADPH--hemoprotein reductase] + H2O + H(+) [RHEA:49884]
  (5Z,8Z,11Z,14Z)-eicosatetraenoate + reduced [NADPH--hemoprotein reductase] + O2 => (11R,12S)-epoxy-(5Z,8Z,14Z)-eicosatrienoate + oxidized [NADPH--hemoprotein reductase] + H2O + H(+) [RHEA:49880]
  (5Z,8Z,11Z,14Z)-eicosatetraenoate + reduced [NADPH--hemoprotein reductase] + O2 => (14S,15R)-epoxy-(5Z,8Z,11Z)-eicosatrienoate + oxidized [NADPH--hemoprotein reductase] + H2O + H(+) [RHEA:49856]
  (5Z,8Z,11Z,14Z)-eicosatetraenoate + reduced [NADPH--hemoprotein reductase] + O2 => (14R,15S)-epoxy-(5Z,8Z,11Z)-eicosatrienoate + oxidized [NADPH--hemoprotein reductase] + H2O + H(+) [RHEA:49860]
  (5Z,8Z,11Z,14Z,17Z)-eicosapentaenoate + reduced [NADPH--hemoprotein reductase] + O2 => (17R,18S)-epoxy-(5Z,8Z,11Z,14Z)-eicosatetraenoate + oxidized [NADPH--hemoprotein reductase] + H2O + H(+) [RHEA:39779]
  (4Z,7Z,10Z,13Z,16Z,19Z)-docosahexaenoate + reduced [NADPH--hemoprotein reductase] + O2 => (19S,20R)-epoxy-(4Z,7Z,10Z,13Z,16Z)-docosapentaenoate + oxidized [NADPH--hemoprotein reductase] + H2O + H(+) [RHEA:52124]
  (4Z,7Z,10Z,13Z,16Z,19Z)-docosahexaenoate + reduced [NADPH--hemoprotein reductase] + O2 => (19R,20S)-epoxy-(4Z,7Z,10Z,13Z,16Z)-docosapentaenoate + oxidized [NADPH--hemoprotein reductase] + H2O + H(+) [RHEA:52120]
  all-trans-retinol + reduced [NADPH--hemoprotein reductase] + O2 => all-trans-retinal + oxidized [NADPH--hemoprotein reductase] + 2 H2O + H(+) [RHEA:42092]
  all-trans-retinal + reduced [NADPH--hemoprotein reductase] + O2 => all-trans-retinoate + oxidized [NADPH--hemoprotein reductase] + H2O + 2 H(+) [RHEA:42088]
  (13S)-hydroperoxy-(9Z,11E)-octadecadienoate => 13-oxo-(9Z,11E)-octadecadienoate + H2O [RHEA:48716]
  (12S)-hydroperoxy-(5Z,8Z,10E,14Z)-eicosatetraenoate => 12-oxo-(5Z,8Z,10E,14Z)-eicosatetraenoate + H2O [RHEA:37947]
  (15S)-hydroperoxy-(5Z,8Z,11Z,13E)-eicosatetraenoate => 15-oxo-(5Z,8Z,11Z,13E)-eicosatetraenoate + H2O [RHEA:48636]
  (5S)-hydroperoxy-(6E,8Z,11Z,14Z)-eicosatetraenoate => 5-oxo-(6E,8Z,11Z,14Z)-eicosatetraenoate + H2O [RHEA:48632]
  Cofactors: heme
  Location: Endoplasmic reticulum membrane; Peripheral membrane protein. Mitochondrion inner membrane; Peripheral membrane protein. Microsome membrane; Peripheral membrane protein. Cytoplasm
  Evidence for the pathway: by similarity
